# Sepiapterin (JAN/USAN/INN)
KEGG drug D12286
Also called: Sephience (TN)

Properties
Formula: C9H11N5O3
Exact mass: 237.0862
Mol weight: 237.22

Efficacy
Antihyperphenylalaninemia

Diseases
Hyperphenylalaninemia

Classification
Anatomical Therapeutic Chemical (ATC) classification > A ALIMENTARY TRACT AND METABOLISM > A16 OTHER ALIMENTARY TRACT AND METABOLISM PRODUCTS > A16A OTHER ALIMENTARY TRACT AND METABOLISM PRODUCTS > A16AX Various alimentary tract and metabolism products > A16AX28 Sepiapterin
USP drug classification > Genetic, Enzyme, or Protein Disorder: Replacement, Modifiers, Treatment > Sepiapterin
Therapeutic category of drugs in Japan > 3  Agents affecting metabolism > 39  Other agents affecting metabolism > 399  Miscellaneous > 3999  Others
New drug approvals in the USA [br08319.html] > New molecular entities and new therapeutic biological products
New drug approvals in Europe [br08329.html] > European public assessment reports (EPAR) authorised medicine
New drug approvals in Japan [br08318.html] > Drugs with new active ingredients
New drug approvals in the USA, Europe and Japan [br08328.html] > Approval dates by FDA, EMA and PMDA

Comment
Treatment of hyperphenylalaninemia associated with phenylketonuria (PKU) and primary BH4 deficiencies
Same as: C00835
Therapeutic category: 3999
ATC code: A16AX28
Product: D12286<JP/US>

Cross-references
CAS: 17094-01-8
PubChem: 497620699
